MNXR174445: blood-coagulation factor XIa

Reaction: a factor IX (MNXM11538) = a factor IXa (MNXM11539)
Not balanced or not checked.
Compounds:
- a factor IX (MNXM11538; metacycM:Factor-IX)
- a factor IXa (MNXM11539; metacycM:Factor-IXa)
EC numbers: 3.4.21.27 (coagulation factor XIa)

The same reaction in each source database:
- ModelSEED rxn18091 (blood-coagulation factor XIa; 3.4.21.27-RXN.c; activated blood-coagulation factor XI; activated plasma thromboplastin antecedent; coagulation factor XIa): Factor-IX = Factor-IXa
